Curated chemical-gene interactions, Comparative Toxicogenomics Database (part 2 of 2)
Organism: Homo sapiens

- afimoxifene inhibits the reaction [the compound results in increased expression of NPEPPS mRNA] (PMID 21233418)
- afimoxifene inhibits the reaction [the compound results in increased expression of NPY1R mRNA] (PMID 21233418)
- afimoxifene inhibits the reaction [the compound results in decreased expression of NRG3 mRNA] (PMID 21233418)
- afimoxifene inhibits the reaction [the compound results in increased expression of NRIP1 mRNA] (PMID 21233418)
- afimoxifene inhibits the reaction [the compound results in increased expression of NXT1 mRNA] (PMID 21233418)
- afimoxifene inhibits the reaction [the compound results in increased expression of OGFOD1 mRNA] (PMID 21233418)
- afimoxifene inhibits the reaction [the compound results in increased expression of OLFM1 mRNA] (PMID 21233418)
- PAEP protein modified form results in increased abundance of the compound (PMID 15852231)
- PAEP protein results in increased abundance of the compound (PMID 15852231)
- afimoxifene inhibits the reaction [the compound results in decreased expression of PCED1B mRNA] (PMID 21233418)
- afimoxifene inhibits the reaction [the compound results in increased expression of PES1 mRNA] (PMID 21233418)
- Fulvestrant inhibits the reaction [the compound results in increased expression of PGR protein alternative form] (PMID 15806153)
- glyceollin inhibits the reaction [the compound results in increased expression of PGR mRNA] (PMID 19797619)
- afimoxifene inhibits the reaction [the compound results in decreased expression of PIK3C2B mRNA] (PMID 21233418)
- afimoxifene inhibits the reaction [the compound results in decreased expression of PIK3R3 mRNA] (PMID 21233418)
- afimoxifene inhibits the reaction [the compound results in decreased expression of PLEKHF1 mRNA] (PMID 21233418)
- afimoxifene inhibits the reaction [the compound results in decreased expression of PLS1 mRNA] (PMID 21233418)
- afimoxifene inhibits the reaction [the compound results in decreased expression of PMP22 mRNA] (PMID 21233418)
- afimoxifene inhibits the reaction [the compound results in increased expression of PNO1 mRNA] (PMID 21233418)
- afimoxifene inhibits the reaction [the compound results in increased expression of PNP mRNA] (PMID 21233418)
- afimoxifene inhibits the reaction [the compound results in increased expression of PPIF mRNA] (PMID 21233418)
- afimoxifene inhibits the reaction [the compound results in increased expression of PPM1K mRNA] (PMID 21233418)
- afimoxifene inhibits the reaction [the compound results in decreased expression of PPP4R3B mRNA] (PMID 21233418)
- Copper inhibits the reaction [[Progesterone co-treated with the compound] results in increased secretion of PRL protein] (PMID 32004626)
- Lead inhibits the reaction [[Progesterone co-treated with the compound] results in increased secretion of PRL protein] (PMID 32004626)
- [Progesterone co-treated with the compound] results in increased secretion of PRL protein (PMID 32004626)
- afimoxifene inhibits the reaction [the compound results in decreased expression of PRSS8 mRNA] (PMID 21233418)
- afimoxifene inhibits the reaction [the compound results in increased expression of PTGES mRNA] (PMID 21233418)
- afimoxifene inhibits the reaction [the compound results in decreased expression of PTPN12 mRNA] (PMID 21233418)
- afimoxifene inhibits the reaction [the compound results in decreased expression of PWWP3B mRNA] (PMID 21233418)
- afimoxifene inhibits the reaction [the compound results in decreased expression of RAB27B mRNA] (PMID 21233418)
- afimoxifene inhibits the reaction [the compound results in increased expression of RAB31 mRNA] (PMID 21233418)
- afimoxifene inhibits the reaction [the compound results in increased expression of RARA mRNA] (PMID 21233418)
- afimoxifene inhibits the reaction [the compound results in increased expression of RBM24 mRNA] (PMID 21233418)
- afimoxifene inhibits the reaction [the compound results in increased expression of RCL1 mRNA] (PMID 21233418)
- afimoxifene inhibits the reaction [the compound results in increased expression of RET mRNA] (PMID 21233418)
- afimoxifene inhibits the reaction [the compound results in decreased expression of RHBDF1 mRNA] (PMID 21233418)
- afimoxifene inhibits the reaction [the compound results in decreased expression of RHBDL2 mRNA] (PMID 21233418)
- afimoxifene inhibits the reaction [the compound results in decreased expression of RHOT1 mRNA] (PMID 21233418)
- afimoxifene inhibits the reaction [the compound results in decreased expression of RND1 mRNA] (PMID 21233418)
- 2-hydroxy-3-(5-((morpholin-4-yl)methyl)pyridin-2-yl)-1H-indole-5-carbonitrile inhibits the reaction [the compound deficiency results in decreased degradation of RNF144B protein] (PMID 29724995)
- benzyloxycarbonylleucyl-leucyl-leucine aldehyde inhibits the reaction [2-hydroxy-3-(5-((morpholin-4-yl)methyl)pyridin-2-yl)-1H-indole-5-carbonitrile inhibits the reaction [the compound deficiency results in decreased degradation of RNF144B protein]] (PMID 29724995)
- benzyloxycarbonylleucyl-leucyl-leucine aldehyde inhibits the reaction [Lithium Chloride inhibits the reaction [the compound deficiency results in decreased degradation of RNF144B protein]] (PMID 29724995)
- Lithium Chloride inhibits the reaction [the compound deficiency results in decreased degradation of RNF144B protein] (PMID 29724995)
- afimoxifene inhibits the reaction [the compound results in increased expression of RPP25 mRNA] (PMID 21233418)
- afimoxifene inhibits the reaction [the compound results in decreased expression of RPS6KA6 mRNA] (PMID 21233418)
- afimoxifene inhibits the reaction [the compound results in increased expression of RRS1 mRNA] (PMID 21233418)
- afimoxifene inhibits the reaction [the compound results in decreased expression of RSPH10B mRNA] (PMID 21233418)
- afimoxifene inhibits the reaction [the compound results in decreased expression of RXRA mRNA] (PMID 21233418)
- afimoxifene inhibits the reaction [the compound results in decreased expression of SCHIP1 mRNA] (PMID 21233418)
- afimoxifene inhibits the reaction [the compound results in decreased expression of SCYL3 mRNA] (PMID 21233418)
- afimoxifene inhibits the reaction [the compound results in increased expression of SDF2L1 mRNA] (PMID 21233418)
- afimoxifene inhibits the reaction [the compound results in decreased expression of SESN1 mRNA] (PMID 21233418)
- afimoxifene inhibits the reaction [the compound results in increased expression of SFXN2 mRNA] (PMID 21233418)
- afimoxifene inhibits the reaction [the compound results in decreased expression of SH3BP4 mRNA] (PMID 21233418)
- afimoxifene inhibits the reaction [the compound results in decreased expression of SH3RF1 mRNA] (PMID 21233418)
- afimoxifene inhibits the reaction [the compound results in decreased expression of SHROOM2 mRNA] (PMID 21233418)
- afimoxifene inhibits the reaction [the compound results in increased expression of SIAH2 mRNA] (PMID 21233418)
- afimoxifene inhibits the reaction [the compound results in increased expression of SLC22A5 mRNA] (PMID 21233418)
- afimoxifene inhibits the reaction [the compound results in increased expression of SLC25A15 mRNA] (PMID 21233418)
- afimoxifene inhibits the reaction [the compound results in increased expression of SLC25A28 mRNA] (PMID 21233418)
- afimoxifene inhibits the reaction [the compound results in increased expression of SLC26A2 mRNA] (PMID 21233418)
- afimoxifene inhibits the reaction [the compound results in increased expression of SLC3A2 mRNA] (PMID 21233418)
- afimoxifene inhibits the reaction [the compound results in decreased expression of SLC9A1 mRNA] (PMID 21233418)
- afimoxifene inhibits the reaction [the compound results in decreased expression of SLIT2 mRNA] (PMID 21233418)
- afimoxifene inhibits the reaction [the compound results in decreased expression of SMPD1 mRNA] (PMID 21233418)
- afimoxifene inhibits the reaction [the compound results in decreased expression of SMTN mRNA] (PMID 21233418)
- afimoxifene inhibits the reaction [the compound results in increased expression of SNHG28 mRNA] (PMID 21233418)
- afimoxifene inhibits the reaction [the compound results in increased expression of SNRPD1 mRNA] (PMID 21233418)
- afimoxifene inhibits the reaction [the compound results in decreased expression of SOX9 mRNA] (PMID 21233418)
- afimoxifene inhibits the reaction [the compound results in increased expression of SRM mRNA] (PMID 21233418)
- afimoxifene inhibits the reaction [the compound results in increased expression of SRSF7 mRNA] (PMID 21233418)
- afimoxifene inhibits the reaction [the compound results in decreased expression of ST8SIA2 mRNA] (PMID 21233418)
- afimoxifene inhibits the reaction [the compound results in decreased expression of ST8SIA4 mRNA] (PMID 21233418)
- afimoxifene inhibits the reaction [the compound results in increased expression of STC2 mRNA] (PMID 21233418)
- afimoxifene inhibits the reaction [the compound results in decreased expression of STOM mRNA] (PMID 21233418)
- afimoxifene inhibits the reaction [the compound results in decreased expression of STRADA mRNA] (PMID 21233418)
- afimoxifene inhibits the reaction [the compound results in decreased expression of SYT1 mRNA] (PMID 21233418)
- afimoxifene inhibits the reaction [the compound results in decreased expression of TACC1 mRNA] (PMID 21233418)
- afimoxifene inhibits the reaction [the compound results in decreased expression of TACSTD2 mRNA] (PMID 21233418)
- afimoxifene inhibits the reaction [the compound results in decreased expression of TATDN3 mRNA] (PMID 21233418)
- PD 173074 inhibits the reaction [the compound results in increased expression of TBX3 protein] (PMID 21098263)
- afimoxifene inhibits the reaction [the compound results in decreased expression of TCEAL1 mRNA] (PMID 21233418)
- afimoxifene inhibits the reaction [the compound results in increased expression of TFAP4 mRNA] (PMID 21233418)
- afimoxifene inhibits the reaction [the compound results in increased expression of TFF1 mRNA] (PMID 21233418)
- afimoxifene inhibits the reaction [the compound results in increased expression of TFRC mRNA] (PMID 21233418)
- afimoxifene inhibits the reaction [the compound results in decreased expression of TGFB3 mRNA] (PMID 21233418)
- afimoxifene inhibits the reaction [the compound results in decreased expression of TIMM23 mRNA] (PMID 21233418)
- afimoxifene inhibits the reaction [the compound results in increased expression of TIPIN mRNA] (PMID 21233418)
- afimoxifene inhibits the reaction [the compound results in decreased expression of TM4SF1 mRNA] (PMID 21233418)
- afimoxifene inhibits the reaction [the compound results in increased expression of TMED8 mRNA] (PMID 21233418)
- afimoxifene inhibits the reaction [the compound results in decreased expression of TMEFF1 mRNA] (PMID 21233418)
- afimoxifene inhibits the reaction [the compound results in increased expression of TOMM40 mRNA] (PMID 21233418)
- [Malathion co-treated with the compound] results in increased expression of TP53I3 mRNA (PMID 18204794)
- [Parathion co-treated with the compound] results in increased expression of TP53I3 mRNA (PMID 18204794)
- afimoxifene inhibits the reaction [the compound results in decreased expression of TP53INP1 mRNA] (PMID 21233418)
- afimoxifene inhibits the reaction [the compound results in increased expression of TPBG mRNA] (PMID 21233418)
- afimoxifene inhibits the reaction [the compound results in increased expression of TPD52L1 mRNA] (PMID 21233418)
- afimoxifene inhibits the reaction [the compound results in increased expression of TRMT1 mRNA] (PMID 21233418)
- afimoxifene inhibits the reaction [the compound results in decreased expression of TSC22D1 mRNA] (PMID 21233418)
- afimoxifene inhibits the reaction [the compound results in increased expression of TSKU mRNA] (PMID 21233418)
- afimoxifene inhibits the reaction [the compound results in increased expression of TSPYL5 mRNA] (PMID 21233418)
- afimoxifene inhibits the reaction [the compound results in decreased expression of TWIST1 mRNA] (PMID 21233418)
- UGT1A1 protein affects the metabolism of the compound (PMID 15987428)
- afimoxifene inhibits the reaction [the compound results in increased expression of UMPS mRNA] (PMID 21233418)
- afimoxifene inhibits the reaction [the compound results in decreased expression of VTN mRNA] (PMID 21233418)
- afimoxifene inhibits the reaction [the compound results in increased expression of WDR4 mRNA] (PMID 21233418)
- afimoxifene inhibits the reaction [the compound results in increased expression of WFS1 mRNA] (PMID 21233418)
- afimoxifene inhibits the reaction [the compound results in increased expression of WWC1 mRNA] (PMID 21233418)
- afimoxifene inhibits the reaction [the compound results in increased expression of XBP1 mRNA] (PMID 21233418)
- afimoxifene inhibits the reaction [the compound results in increased expression of YRDC mRNA] (PMID 21233418)
- afimoxifene inhibits the reaction [the compound results in decreased expression of ZNF467 mRNA] (PMID 21233418)
- afimoxifene inhibits the reaction [the compound results in increased expression of ZNF703 mRNA] (PMID 21233418)
- afimoxifene inhibits the reaction [the compound results in decreased expression of ZNF704 mRNA] (PMID 21233418)
- afimoxifene inhibits the reaction [the compound results in decreased expression of ZNF821 mRNA] (PMID 21233418)

Effects on cell and tissue processes:
- 4-nonylphenol inhibits the reaction [the compound deficiency results in increased apoptotic process], in Breast, Cell Line, Tumor (PMID 14703490)
- bisphenol A inhibits the reaction [the compound deficiency results in increased apoptotic process], in Breast, Cell Line, Tumor (PMID 14703490)
- the compound deficiency results in increased apoptotic process, in Breast, Cell Line, Tumor (PMID 14703490)
- the compound inhibits the reaction [TNFSF10 protein results in increased apoptotic process], in HeLa Cells (PMID 11852102)
- Lead inhibits the reaction [[Progesterone co-treated with the compound] results in increased apoptotic process], in Endometrium, Stromal Cells, Cells, Cultured (PMID 32004626)
- [Progesterone co-treated with the compound] results in increased apoptotic process, in Endometrium, Stromal Cells, Cells, Cultured (PMID 32004626)
- [the compound co-treated with INS protein] inhibits the reaction [PTEN protein results in decreased cell cycle], in Mammary Glands, Human, Cell Line, Tumor (PMID 11230179)
- the compound deficiency promotes the reaction [AG 1879 results in decreased cell cycle], in Mammary Glands, Human, Cell Line, Tumor (PMID 17186241)
- the compound inhibits the reaction [PTEN protein results in decreased cell cycle], in Mammary Glands, Human, Cell Line, Tumor (PMID 11230179)
- Tretinoin inhibits the reaction [the compound results in increased cell cycle], in Ovary, Cell Line, Tumor (PMID 9168803)
- the compound promotes the reaction [Amsacrine results in increased cell death], in Breast, Cell Line, Tumor (PMID 2825970)
- the compound promotes the reaction [Etoposide results in increased cell death], in Breast, Cell Line, Tumor (PMID 2825970)
- Copper promotes the reaction [[Progesterone co-treated with the compound] results in decreased cell population proliferation], in Endometrium, Stromal Cells, Cells, Cultured (PMID 32004626)
- Copper promotes the reaction [[[Progesterone co-treated with the compound] results in decreased cell population proliferation] which results in decreased expression of MKI67 protein], in Endometrium, Stromal Cells, Cells, Cultured (PMID 32004626)
- [the compound deficiency co-treated with AG 1879] results in decreased cell population proliferation, in Mammary Glands, Human, Cell Line, Tumor (PMID 17186241)
- the compound deficiency results in decreased cell population proliferation, in Mammary Glands, Human, Cell Line, Tumor (PMID 17186241)
- the compound results in increased cell population proliferation, in Mammary Glands, Human, Cell Line, Tumor (PMID 8110496)
- the compound results in increased cell population proliferation, in Mesoderm, Stem Cells (PMID 25014179)
- Fulvestrant inhibits the reaction [the compound results in increased cell population proliferation], in Mesoderm, Stem Cells (PMID 25014179)
- Genistein inhibits the reaction [the compound results in increased cell population proliferation], in MCF-7 Cells (PMID 10376965)
- Lead inhibits the reaction [[Progesterone co-treated with the compound] results in decreased cell population proliferation], in Endometrium, Stromal Cells, Cells, Cultured (PMID 32004626)
- Lead inhibits the reaction [[[Progesterone co-treated with the compound] results in decreased cell population proliferation] which results in decreased expression of MKI67 protein], in Endometrium, Stromal Cells, Cells, Cultured (PMID 32004626)
- [Progesterone co-treated with the compound] results in decreased cell population proliferation, in Endometrium, Stromal Cells, Cells, Cultured (PMID 32004626)
- [[Progesterone co-treated with the compound] results in decreased cell population proliferation] which results in decreased expression of MKI67 protein, in Endometrium, Stromal Cells, Cells, Cultured (PMID 32004626)
- Quercetin inhibits the reaction [the compound results in increased cell population proliferation], in MCF-7 Cells (PMID 10376965)
- Tamoxifen inhibits the reaction [the compound results in increased cell population proliferation], in Mammary Glands, Human, Cell Line, Tumor (PMID 8110496)
- [tipifarnib co-treated with the compound deficiency] results in decreased cell population proliferation, in Mammary Glands, Human, Cell Line, Tumor (PMID 17876043)
- Copper inhibits the reaction [[Progesterone co-treated with the compound] results in increased decidualization], in Endometrium, Stromal Cells, Cells, Cultured (PMID 32004626)
- [Copper inhibits the reaction [[Progesterone co-treated with the compound] results in increased decidualization]] which results in decreased expression of ESR1 mRNA, in Endometrium, Stromal Cells, Cells, Cultured (PMID 32004626)
- Copper inhibits the reaction [[[Progesterone co-treated with the compound] results in increased decidualization] which results in increased secretion of PRL protein], in Endometrium, Stromal Cells, Cells, Cultured (PMID 32004626)
- Lead inhibits the reaction [[Progesterone co-treated with the compound] results in increased decidualization], in Endometrium, Stromal Cells, Cells, Cultured (PMID 32004626)
- Lead inhibits the reaction [[[Progesterone co-treated with the compound] results in increased decidualization] which results in increased secretion of PRL protein], in Endometrium, Stromal Cells, Cells, Cultured (PMID 32004626)
- [Progesterone co-treated with the compound] results in increased decidualization, in Endometrium, Stromal Cells, Cells, Cultured (PMID 32004626)
- [[Progesterone co-treated with the compound] results in increased decidualization] which results in decreased expression of HOXA10 mRNA, in Endometrium, Stromal Cells, Cells, Cultured (PMID 32004626)
- [[Progesterone co-treated with the compound] results in increased decidualization] which results in increased secretion of PRL protein, in Endometrium, Stromal Cells, Cells, Cultured (PMID 32004626)
- the compound results in increased fat cell differentiation, in Mesoderm, Stem Cells (PMID 25014179)
- Fulvestrant inhibits the reaction [the compound results in increased fat cell differentiation], in Mesoderm, Stem Cells (PMID 25014179)
- the compound promotes the reaction [Amsacrine results in increased nucleic acid phosphodiester bond hydrolysis], in Breast, Cell Line, Tumor (PMID 2825970)
- the compound promotes the reaction [Doxorubicin results in increased nucleic acid phosphodiester bond hydrolysis], in Breast, Cell Line, Tumor (PMID 2825970)
- the compound promotes the reaction [Etoposide results in increased nucleic acid phosphodiester bond hydrolysis], in Breast, Cell Line, Tumor (PMID 2825970)
- the compound promotes the reaction [Mitoxantrone results in increased nucleic acid phosphodiester bond hydrolysis], in Breast, Cell Line, Tumor (PMID 2825970)
- Novobiocin inhibits the reaction [the compound promotes the reaction [Etoposide results in increased nucleic acid phosphodiester bond hydrolysis]], in Breast, Cell Line, Tumor (PMID 2825970)
- the compound results in increased ossification, in Mesoderm, Stem Cells (PMID 25014179)
- Fulvestrant inhibits the reaction [the compound results in increased ossification], in Mesoderm, Stem Cells (PMID 25014179)
- the compound inhibits the reaction [Cisplatin results in increased positive regulation of apoptotic process], in Lung, Cell Line, Tumor (PMID 23482746)
- [the compound deficiency results in decreased degradation of RNF144B protein] which results in increased positive regulation of cell population proliferation, in Endometrium, Cell Line, Tumor (PMID 29724995)
- [Cetirizine affects steroid biosynthetic process] which affects the chemical synthesis of the compound, in Adrenal Cortex, Cell Line, Tumor (PMID 29409762)
- [Promethazine affects steroid biosynthetic process] which results in decreased chemical synthesis of the compound, in Adrenal Cortex, Cell Line, Tumor (PMID 29409762)
- [Anticonvulsants affects xenobiotic metabolic process] which affects the metabolism of the compound (PMID 25745819)

Compound: Estrogens (MeSH D004967)
